Transport of Zinc

Functional roles, each with the reactions it catalyses.

Zinc ABC transporter, ATP-binding protein ZnuC
  H2O [inside] + ATP [inside] + Zn2+ [outside] => ADP [inside] + Phosphate [inside] + Zn2+ [inside] + H+ [inside] (rxn05150)
Zinc ABC transporter, inner membrane permease protein ZnuB
  H2O [inside] + ATP [inside] + Zn2+ [outside] => ADP [inside] + Phosphate [inside] + Zn2+ [inside] + H+ [inside] (rxn05150)
Zinc ABC transporter, periplasmic-binding protein ZnuA
  H2O [inside] + ATP [inside] + Zn2+ [outside] => ADP [inside] + Phosphate [inside] + Zn2+ [inside] + H+ [inside] (rxn05150)

Class: Membrane Transport